Synergistic effects of methyl 2-cyano-3,11-dioxo-18beta-olean-1,-12-dien-30-oate and erlotinib on erlotinib-resistant non-small cell lung cancer cells
Synergistic effects of methyl 2-cyano-3,11-dioxo-18beta-olean-1,-12-dien-30-oate and erlotinib on erlotinib-resistant non-small cell lung cancer cells. Ebony Nottingham, et al. J Pharm Anal. 2021 Dec;11(6):799-807. PMC8740161, F3

DNA replication: ERL + CDODA-Me synergistically affected the DNA replication pathway at 24 h in HCC827R cells. (A) Assembly of pre-replicative complex; (B) activation of pre-replicative complex; (D) DNA replication imitation; (E) leading/lagging strand synthesis. Downregulated transcripts are denoted in solid red. CDC6: cell division cycle 6; CDT1: chromatin licensing and DNA replication factor 1; CDK2: cyclin dependent kinase 2; POLA2: DNA polymerase alpha 2, accessory subunit; PCNA: proliferating cell nuclear antigen.

Candidate Homo sapiens genes, from OCR of the figure and alias matching: ORC3, ORC2, CDC7, CDT1, RFC5, RFC4, RFC2, PCNA, CDC6, ORC1, POLE, CAT, POLD2, CA1, MON2
